A compound

Properties
* Formula: C6H10N4
* Exact mass: 138.0905
* Mol weight: 138.17

Reactions
* this compound + H2O <=> 4-Amino-5-hydroxymethyl-2-methylpyrimidine + Ammonia (R09993, EC 3.5.99.2, 3.5.99.-)
* N-Formyl-4-amino-5-aminomethyl-2-methylpyrimidine + H2O <=> this compound + Formate (R11313, EC 3.5.1.-)

Pathways
* Thiamine metabolism (map00730)
* Metabolic pathways (map01100)

This compound is 4-Amino-5-aminomethyl-2-methylpyrimidine.
KEGG compound C20267
Also called: Amino-HMP

Cross-references
* PubChem: 163312007
* PDB-CCD: NSP[PDBj]
